Organism: Caulobacter crescentus CB15
Source: RegPrecise 3
Regulator type: Transcription factor
Regulation mode: repressor
Size: 4 genes in 1 operons
Method: comparative genomics reconstruction; positions are relative to the first gene's start codon

Regulated operons:
- omp(Bgl)1-thl1-bglX1-GH30. Site: AATTGGAAGCGCTTCCATAG at -98 (score 6.7). Genes: omp(Bgl)1 (CC1754): TonB-dependent uoter membrane transporter for beta-glucosides; thl1 (CC1755): Tryptophan halogenase; bglX1 (CC1756): Beta-glucosidase (EC 3.2.1.21); GH30 (CC1757): Glycosyl hydrolase, family 30.

Regulon: BglR1 regulon
Biological process: Beta-glucosides utilization
Effector: Beta-glucoside; Glucose
Regulator family: LacI
Regulator locus tag: CC1753
Regulog: BglR1 - Caulobacterales
